2-(4-fluorophenylsulfonyl)-3-(1-(3-nitrophenylsulfonyl)-1H-pyrrol-2-yl)acrylonitrile
Homo sapiens, Comparative Toxicogenomics Database, MeSH C561637

2-(4-fluorophenylsulfonyl)-3-(1-(3-nitrophenylsulfonyl)-1H-pyrrol-2-yl)acrylonitrile results in decreased activity of protein:
- PPME1 (PMID 21639134)

Interactions in context:
- 2-(4-fluorophenylsulfonyl)-3-(1-(3-nitrophenylsulfonyl)-1H-pyrrol-2-yl)acrylonitrile inhibits the reaction [PPME1 protein results in decreased methylation of PPP2CA protein] (PMID 21639134)
